Target: GRAP2
Organism: Homo sapiens
Identifier: O75791
Protein name: GRB2-related adapter protein 2

Regulation collected from pathway and interaction resources:
1. MAP4K1 (Mitogen-activated protein kinase kinase kinase kinase 1) inhibits GRAP2 [ELM, HPRD, Lit-BM-17, NetPath, PhosphoPoint, SIGNOR, Wang; PMID 15100220, 11313918, 12496419, 22105350]
2. ERBB2 (Receptor tyrosine-protein kinase erbB-2) acts on GRAP2 [DOMINO, HINT, Lit-BM-17, PhosphoPoint, SPIKE; PMID 16273093, 22973453, 25241761]
3. CSF1R (Macrophage colony-stimulating factor 1 receptor) acts on GRAP2 [BioGRID, HPRD, Lit-BM-17, PhosphoPoint; PMID 9857184, 25241761]
4. KIT (Mast/stem cell growth factor receptor Kit) acts on GRAP2 [HPRD, PhosphoPoint; PMID 9872323]
5. Signalling regulators without a cited paper, each activates GRAP2: B2M, CD8A, CD8B, HLA-A [Wang]
6. Signalling regulators without a cited paper, each inhibits GRAP2: CD247, CD3D, CD3E [Wang]
7. Signalling regulators without a cited paper, each acts on GRAP2: ITK [PhosphoSite, Wang]
8. AR (Androgen receptor) regulates transcription of GRAP2 [HTRIdb; PMID 20610535]
9. E2F4 (Transcription factor E2F4) regulates transcription of GRAP2 [HTRIdb; PMID 17531812]
10. FOXP3 (Forkhead box protein P3) regulates transcription of GRAP2 [HTRIdb; PMID 20554955]
11. Phosphorylation at Tyr45 by ITK [PhosphoSite]
12. Binding partners, no direction known: BEND5 [HPRD, SPIKE; PMID 16189514, 17145710]; BLNK [ELM, HPRD; PMID 12773374, 12176364]; CBL [Lit-BM-17, Wang; PMID 12496419, 25814554]; CCNDBP1 [HPRD, Lit-BM-17, SPIKE; PMID 10801854, 16189514]; CD28 [HINT, HPRD, Lit-BM-17, SPIKE, Wang; PMID 10820259, 24475931, 27927989]; EGFR [HINT, IntAct, Lit-BM-17; PMID 22973453, 24658140, 25402006, 31980649]; GAB1 [BioGRID, ELM, HINT, HPRD, IntAct, Lit-BM-17, SPIKE; PMID 9878555, 10871282, 11314042, 12773374, 10913131, 33961781, 24728074, 26186194]; GAB2 [HINT, HPRD, HuRI, IntAct, SPIKE, Wang; PMID 12176364, 33961781, 11997510, 32296183, 12640133]; GAB3 [ELM, HPRD; PMID 12773374, 11997510]; GAREM1 [ELM, HINT, HuRI, IntAct, Lit-BM-17; PMID 19509291, 32296183, 33961781, 25814554, 26186194]; GFAP [HPRD, SPIKE; PMID 16189514]; GRAP2 [HINT, NetPath; PMID 27927989, 10224278, 11313918]; HNRNPK [HPRD, SPIKE; PMID 16189514, 16713569]; KRTAP4-12 [HPRD, SPIKE; PMID 16189514, 16713569]; LAT [Cui2007, HPRD, KEGG, NetPath, SPIKE, Wang; PMID 10021361, 10224278, 10811803, 16189514]; LAX1 [HPRD, NetPath, SPIKE, Wang; PMID 12359715]; LCP2 [BioGRID, Cui2007, DOMINO, ELM, HINT, HPRD, HuRI, IntAct, KEGG, Lit-BM-17, NetPath, SPIKE, Wang; PMID 12773374, 17235283, 17010654, 11314042, 12176364, 12620234, 20159979, 20736164, 10021361, 10820259, 15929943, 20534575, 29997244, 31467278, 37398436, 10224278, 16189514, 21516116, 25416956, 27107012, 32296183, 32814053, 12496419]; PTPN23 [DOMINO, HINT, IntAct, Lit-BM-17; PMID 19523899, 21179510, 33961781, 26186194]; RACK1 [HPRD, SPIKE; PMID 10820259, 16189514]; RAVER1 [ELM, HuRI; PMID 32296183]; RBPMS [HPRD, SPIKE; PMID 16189514, 16713569]; SHB [HPRD, NetPath; PMID 12084069]; SHC1 [HPRD, SPIKE, Wang; PMID 9872323, 16189514]; STAMBP [ELM, HINT, HPRD, IntAct, Lit-BM-17, SPIKE; PMID 10982817, 11314042, 12773374, 10224278, 12176364, 16730941, 20159979, 33961781, 16189514, 31515488, 26186194]; USP8 [ELM, HINT, HPRD; PMID 12773374, 12176364, 33961781]; YWHAE [HPRD, SPIKE; PMID 16189514]; ZBTB7B [HPRD, SPIKE; PMID 16189514]; ZSCAN21 [HINT, HuRI, IntAct; PMID 33961781, 32296183]

Intercellular roles and location: intracellular
NetPath pathways: T Cell Receptor (TCR)